# HPD homodimer

Organism: Homo sapiens
Source: CORUM
Cell line: liver tissue
Purification: affinity chromatography technology; cosedimentation in solution; molecular sieving; ion exchange chromatography
Reference: PMID 873932

4-Hydroxyphenylpyruvate dioxygenase (HPD) is an important enzyme involved in the catabolism of the aromatic acids phenylalanine and tyrosine in most organisms.

Subunits (1):
- HPD (4-hydroxyphenylpyruvate dioxygenase): 4-hydroxyphenylpyruvate dioxygenase; 2 copies

Synonyms: 4-hydroxyphenylpyruvate dioxygenase homodimer
Functions: L-phenylalanine catabolic process; tyrosine catabolic process
Drugs: It was shown that nitisinone inhibits the activity of the HPD homodimer (PMID: 28128559).
